Schematic model of the regulatory networks involved in MC formation
Control of Asymmetric Cell Divisions during Root Ground Tissue Maturation. Ji Won Choi, et al. Mol Cells. 2016 Jul;39(7):524-529. PMC4959016, F2

Schematic model of the regulatory networks involved in MC formation. In the GA signaling pathway, bioactive GAs negatively regulate DELLA transcription factors by facilitating proteolytic degradation of DELLAs. SCL3, acting downstream of both DELLA and SHR/SCR transcription factors, serves as an endodermis-specific integrator. In addition, SEU is involved in the control of MC formation, by positively regulating the expression of SHR, SCR, and SCL3. In parallel, the ABA pathway also controls the abundance of GAZ mRNA, which plays a role in the transcriptional control of GA and ABA metabolism. GAZ is positioned downstream of SCL3, which regulates the level of GAZ expression via an unknown transcription factor (TF X). Thus, GAZ acts as a point of convergence for the ABA and GA pathways. Together, multiple inputs from plant hormone pathways (ABA and GA) and developmental pathways (SHR/SCR and SEU) should be coordinately integrated to control maturation of the Arabidopsis root GT. Arrows represent positive regulation, and bars denote negative regulation.
